Methamphetamine (part 3 of 5)
Mus musculus, Comparative Toxicogenomics Database, MeSH D008694

- (1R-(exo,exo))-3-(4-fluorophenyl)-8-methyl-8- azabicyclo(3.2.1)octane-2-carboxylic acid, methyl ester inhibits the reaction [Methamphetamine results in decreased expression of SLC10A1 mRNA] (PMID 11756511)
- SLC18A2 protein affects the susceptibility to Methamphetamine (PMID 12050851)
- SLC18A2 protein results in decreased susceptibility to Methamphetamine (PMID 18643795)
- 15-deoxyprostaglandin J2 inhibits the reaction [Methamphetamine results in decreased expression of SLC6A3 protein] (PMID 18946735)
- 6,7-dihydroxyflavone inhibits the reaction [Methamphetamine results in decreased expression of SLC6A3] (PMID 23934209)
- 7-nitroindazole inhibits the reaction [Methamphetamine results in decreased expression of SLC6A3 protein] (PMID 20575850)
- ANA 12 compound inhibits the reaction [6,7-dihydroxyflavone inhibits the reaction [Methamphetamine results in decreased expression of SLC6A3]] (PMID 23934209)
- Enkephalin, Leucine-2-Alanine inhibits the reaction [Methamphetamine results in decreased expression of SLC6A3 protein] (PMID 9765353)
- estradiol 3-benzoate inhibits the reaction [Methamphetamine results in decreased expression of SLC6A3 mRNA] (PMID 15249736)
- estradiol 3-benzoate inhibits the reaction [Methamphetamine results in decreased expression of SLC6A3 protein] (PMID 15249736)
- Ibuprofen inhibits the reaction [Methamphetamine results in decreased expression of SLC6A3 protein] (PMID 18946735)
- isoliquiritigenin inhibits the reaction [Methamphetamine results in decreased expression of SLC6A3 protein] (PMID 19834288)
- Methamphetamine inhibits the reaction [Mazindol binds to SLC6A3 protein] (PMID 11085313)
- Minocycline inhibits the reaction [Methamphetamine results in decreased expression of SLC6A3 protein] (PMID 16839653)
- Naltrexone inhibits the reaction [Enkephalin, Leucine-2-Alanine inhibits the reaction [Methamphetamine results in decreased expression of SLC6A3 protein]] (PMID 9765353)
- SLC6A3 gene mutant form results in decreased susceptibility to Methamphetamine (PMID 11222668)
- SLC6A3 protein affects the reaction [Methamphetamine affects the abundance of Dopamine] (PMID 9634552)
- SLC6A3 protein affects the susceptibility to Methamphetamine (PMID 12050851, 20558209)
- SLC6A4 mRNA affects the susceptibility to Methamphetamine (PMID 19689456)
- TRP53 protein affects the reaction [Methamphetamine affects the expression of SLC6A4 protein] (PMID 9369336)
- Methamphetamine results in increased expression of and results in increased phosphorylation of SNCA protein (PMID 32569805, 38311184)
- SNCA affects the susceptibility to Methamphetamine (PMID 12732244)
- SNCA gene mutant form inhibits the reaction [Methamphetamine results in decreased expression of TH protein] (PMID 32278788)
- SNCA gene mutant form inhibits the reaction [Methamphetamine results in increased expression of SNCA protein] (PMID 32278788, 32278788)
- SNCA protein affects the reaction [Methamphetamine results in decreased expression of TFEB protein] (PMID 34562559)
- SNCA protein affects the reaction [Methamphetamine results in increased expression of SQSTM1 protein] (PMID 34562559)
- SNCA protein affects the susceptibility to Methamphetamine (PMID 38311184)
- [SNCA protein co-treated with Methamphetamine] results in increased expression of TNF protein (PMID 32569805)
- SNCA protein results in increased susceptibility to Methamphetamine (PMID 32278788)
- TFEB protein inhibits the reaction [Methamphetamine results in increased expression of SNCA protein] (PMID 34562559)
- ginsenoside Re inhibits the reaction [Methamphetamine results in increased activity of SOD1 protein] (PMID 24430743)
- SOD1 protein affects the reaction [Methamphetamine results in increased expression of TRP53 protein] (PMID 11457507)
- SOD1 protein affects the susceptibility to Methamphetamine (PMID 11158245)
- TFEB protein inhibits the reaction [Methamphetamine results in increased expression of SQSTM1 protein] (PMID 34562559)
- TAAR1 protein affects the reaction [Methamphetamine results in decreased expression of TH protein] (PMID 28919515)
- TAAR1 protein affects the susceptibility to Methamphetamine (PMID 28919515)
- ginsenoside Re inhibits the reaction [Methamphetamine results in increased expression of TAC1 mRNA] (PMID 29467000)
- ginsenoside Re inhibits the reaction [Methamphetamine results in increased expression of TAC1 protein modified form] (PMID 29467000)
- norbinaltorphimine inhibits the reaction [ginsenoside Re inhibits the reaction [Methamphetamine results in increased expression of TAC1 mRNA]] (PMID 29467000)
- norbinaltorphimine inhibits the reaction [ginsenoside Re inhibits the reaction [Methamphetamine results in increased expression of TAC1 protein modified form]] (PMID 29467000)
- 7-nitroindazole affects the reaction [Methamphetamine results in decreased expression of TH protein] (PMID 8931477)
- Caffeine promotes the reaction [Methamphetamine results in decreased activity of TH protein] (PMID 7996441)
- Chlormethiazole inhibits the reaction [Methamphetamine results in decreased activity of TH protein] (PMID 1381816)
- ginsenoside Re inhibits the reaction [Methamphetamine results in decreased expression of TH protein] (PMID 29467000)
- Methamphetamine results in decreased expression of and results in decreased activity of TH protein (PMID 34082047)
- Methamphetamine results in decreased expression of and results in increased phosphorylation of TH protein (PMID 29782882)
- Phencyclidine inhibits the reaction [Methamphetamine results in decreased activity of TH protein] (PMID 1381816)
- pyrrolidine dithiocarbamic acid inhibits the reaction [Methamphetamine results in decreased expression of and results in decreased activity of TH protein] (PMID 34082047)
- Raclopride inhibits the reaction [Methamphetamine results in decreased expression of TH protein] (PMID 16088948)
- SCH 23390 inhibits the reaction [Methamphetamine results in decreased expression of TH protein] (PMID 16088948)
- talipexole inhibits the reaction [Methamphetamine results in decreased activity of TH protein] (PMID 9655613)
- [TH protein affects the abundance of Dopamine] which affects the susceptibility to Methamphetamine (PMID 10984662)
- [TH protein affects the chemical synthesis of Dopamine] which affects the susceptibility to Methamphetamine (PMID 9822156)
- TH protein affects the susceptibility to Methamphetamine (PMID 9822156)
- TIMP2 protein results in decreased susceptibility to Methamphetamine (PMID 18198472)
- [Neomycin co-treated with Metronidazole co-treated with Ampicillin co-treated with Vancomycin] inhibits the reaction [Methamphetamine results in decreased expression of TJP1 mRNA] (PMID 35390362)
- [Neomycin co-treated with Metronidazole co-treated with Ampicillin co-treated with Vancomycin] inhibits the reaction [Methamphetamine results in decreased expression of TJP1 protein] (PMID 35390362)
- TLR4 gene mutant form inhibits the reaction [Methamphetamine results in decreased expression of TJP1 mRNA] (PMID 35390362)
- TLR4 gene mutant form inhibits the reaction [Methamphetamine results in decreased expression of TJP1 protein] (PMID 35390362)
- [Neomycin co-treated with Metronidazole co-treated with Ampicillin co-treated with Vancomycin] inhibits the reaction [Methamphetamine results in increased expression of TLR4 mRNA] (PMID 35390362)
- [Neomycin co-treated with Metronidazole co-treated with Ampicillin co-treated with Vancomycin] inhibits the reaction [Methamphetamine results in increased expression of TLR4 protein] (PMID 35390362)
- obeticholic acid inhibits the reaction [Methamphetamine results in increased expression of TLR4 protein] (PMID 35688268, 36720452)
- TLR4 gene mutant form inhibits the reaction [Methamphetamine results in increased expression of TNF mRNA] (PMID 35390362)
- TLR4 gene mutant form inhibits the reaction [Methamphetamine results in increased expression of TNF protein] (PMID 35390362)
- TLR4 gene mutant form inhibits the reaction [Methamphetamine results in increased expression of TRAF6 mRNA] (PMID 35390362)
- TLR4 gene mutant form inhibits the reaction [Methamphetamine results in increased expression of TRAF6 protein] (PMID 35390362)
- Methamphetamine results in increased expression of and results in increased secretion of TNF protein (PMID 35390362)
- Minocycline inhibits the reaction [Methamphetamine results in increased secretion of TNF protein] (PMID 32916201)
- [Neomycin co-treated with Metronidazole co-treated with Ampicillin co-treated with Vancomycin] inhibits the reaction [Methamphetamine results in increased expression of and results in increased secretion of TNF protein] (PMID 35390362)
- [Neomycin co-treated with Metronidazole co-treated with Ampicillin co-treated with Vancomycin] inhibits the reaction [Methamphetamine results in increased expression of TNF mRNA] (PMID 35390362)
- obeticholic acid inhibits the reaction [Methamphetamine results in increased expression of TNF mRNA] (PMID 35688268, 36720452)
- TNF protein affects the susceptibility to Methamphetamine (PMID 14999072)
- TPH2 protein affects the susceptibility to Methamphetamine (PMID 20722968)
- [Neomycin co-treated with Metronidazole co-treated with Ampicillin co-treated with Vancomycin] inhibits the reaction [Methamphetamine results in increased expression of TRAF6 mRNA] (PMID 35390362)
- [Neomycin co-treated with Metronidazole co-treated with Ampicillin co-treated with Vancomycin] inhibits the reaction [Methamphetamine results in increased expression of TRAF6 protein] (PMID 35390362)
- TRP53 protein affects the susceptibility to Methamphetamine (PMID 12050851, 9369336)
- ZMAT3 protein affects the susceptibility to Methamphetamine (PMID 17234339)

Effects on cell and tissue processes:
- Acetylcarnitine inhibits the reaction [Methamphetamine results in decreased alpha-tubulin acetylation], in Brain, Endothelial Cells, Cell Line, Transformed (PMID 25703822)
- Methamphetamine results in decreased alpha-tubulin acetylation, in Brain, Endothelial Cells, Cell Line, Transformed (PMID 25703822)
- Methamphetamine results in increased apoptotic process, in Microglia, Cell Line, Transformed (PMID 35643125)
- Methamphetamine results in increased astrocyte activation, in Corpus Striatum (PMID 26283213)
- Methamphetamine results in increased astrocyte activation, in Hippocampus (PMID 32569805)
- Methamphetamine results in increased astrocyte activation, in Mossy Fibers, Hippocampal, Astrocytes (PMID 38311184)
- [Methamphetamine results in increased astrocyte activation] which results in increased expression of GFAP protein, in Mossy Fibers, Hippocampal, Astrocytes (PMID 38311184)
- SNCA protein affects the reaction [[Methamphetamine results in increased astrocyte activation] which results in increased expression of GFAP protein], in Mossy Fibers, Hippocampal, Astrocytes (PMID 38311184)
- Methamphetamine results in decreased autophagosome-lysosome fusion, in Hippocampus, Neurons, Cells, Cultured (PMID 32278788)
- SNCA gene mutant form inhibits the reaction [Methamphetamine results in decreased autophagosome-lysosome fusion], in Hippocampus, Neurons, Cells, Cultured (PMID 32278788)
- [Methamphetamine results in decreased axonogenesis] which results in decreased neuron projection extension, in Hippocampus, Cells, Cultured (PMID 34461196)
- Methamphetamine affects bone remodeling, in Bone and Bones (PMID 24582730)
- Methamphetamine results in increased cell-cell signaling via exosome, in Neurons, Cells, Cultured (PMID 32569805)
- [Methamphetamine results in increased cell-cell signaling via exosome] which results in increased inflammatory response, in Neurons, Cells, Cultured (PMID 32569805)
- [[Methamphetamine results in increased cell-cell signaling via exosome] which results in increased inflammatory response] which results in increased expression of IL1B protein, in Neurons, Cells, Cultured (PMID 32569805)
- [[Methamphetamine results in increased cell-cell signaling via exosome] which results in increased inflammatory response] which results in increased expression of IL6 protein, in Neurons, Cells, Cultured (PMID 32569805)
- [[Methamphetamine results in increased cell-cell signaling via exosome] which results in increased inflammatory response] which results in increased expression of TNF protein, in Neurons, Cells, Cultured (PMID 32569805)
- [Methamphetamine results in increased cell-cell signaling via exosome] which results in increased transport of SNCA protein modified form, in Neurons, Cells, Cultured (PMID 32569805)
- [[Methamphetamine results in increased cell-cell signaling via exosome] which results in increased transport of SNCA protein modified form] which results in increased expression of IL6 protein, in Neurons, Cells, Cultured (PMID 32569805)
- [[Methamphetamine results in increased cell-cell signaling via exosome] which results in increased transport of SNCA protein modified form] which results in increased expression of TNF protein, in Neurons, Cells, Cultured (PMID 32569805)
- SNCA protein affects the reaction [[[Methamphetamine results in increased cell-cell signaling via exosome] which results in increased inflammatory response] which results in increased expression of IL1B protein], in Neurons, Cells, Cultured (PMID 32569805)
- SNCA protein affects the reaction [[[Methamphetamine results in increased cell-cell signaling via exosome] which results in increased inflammatory response] which results in increased expression of IL6 protein], in Neurons, Cells, Cultured (PMID 32569805)
- SNCA protein affects the reaction [[[Methamphetamine results in increased cell-cell signaling via exosome] which results in increased inflammatory response] which results in increased expression of TNF protein], in Neurons, Cells, Cultured (PMID 32569805)
- Methamphetamine results in increased cell population proliferation, in Corpus Callosum, Astrocytes (PMID 34562559)
- Methamphetamine results in increased cell population proliferation, in Cerebral Cortex, Astrocytes (PMID 34562559)
- SNCA protein affects the reaction [Methamphetamine results in increased cell population proliferation], in Corpus Callosum, Astrocytes (PMID 34562559)
- SNCA protein affects the reaction [Methamphetamine results in increased cell population proliferation], in Cerebral Cortex, Astrocytes (PMID 34562559)
- MAPT protein affects the reaction [[Methamphetamine affects cell proliferation in forebrain] which results in decreased forebrain neuron differentiation], in Hippocampus (PMID 31783120)
- Methamphetamine affects cell proliferation in forebrain, in Hippocampus (PMID 31783120)
- [Methamphetamine affects cell proliferation in forebrain] which results in decreased forebrain neuron differentiation, in Hippocampus (PMID 31783120)
- SNCA protein affects the reaction [[Methamphetamine affects cell proliferation in forebrain] which results in decreased forebrain neuron differentiation], in Hippocampus (PMID 31783120)
- MAPT protein affects the reaction [[Methamphetamine affects cell proliferation in midbrain] which results in decreased midbrain dopaminergic neuron differentiation], in Mesencephalon (PMID 31783120)
- Methamphetamine affects cell proliferation in midbrain, in Mesencephalon (PMID 31783120)
- [Methamphetamine affects cell proliferation in midbrain] which results in decreased midbrain dopaminergic neuron differentiation, in Mesencephalon (PMID 31783120)
- SNCA protein affects the reaction [[Methamphetamine affects cell proliferation in midbrain] which results in decreased midbrain dopaminergic neuron differentiation], in Mesencephalon (PMID 31783120)
- 6-formyl-5-isopropyl-3-hydroxymethyl-7-methyl-1H-indene inhibits the reaction [Methamphetamine results in decreased cellular metabolic process], in Retina, Photoreceptor Cells, Cell Line, Tumor (PMID 31928234)
- Methamphetamine results in decreased cellular metabolic process, in Retina, Photoreceptor Cells, Cell Line, Tumor (PMID 31928234)
- Methamphetamine affects cellular oxygen homeostasis, in Brain (PMID 24412707)
- Methamphetamine results in increased cellular senescence, in Myocardium (PMID 36914120)
- Methamphetamine results in decreased central nervous system myelin maintenance, in Substantia Nigra (PMID 32278788)
- SNCA gene mutant form inhibits the reaction [Methamphetamine results in decreased central nervous system myelin maintenance], in Substantia Nigra (PMID 32278788)
- Methamphetamine results in increased collagen fibril organization, in Myocardium (PMID 36914120)
- Methamphetamine results in increased conditioned place preference (PMID 29081089)
- Methamphetamine affects creatinine metabolic process, in Serum (PMID 37567421)
- [Methamphetamine affects creatinine metabolic process] which results in increased abundance of Creatinine, in Serum (PMID 37567421)
- [Methamphetamine affects dendritic spine maintenance] which results in decreased dendritic spine, in Mossy Fibers, Hippocampal (PMID 38311184)
- Methamphetamine results in decreased dendritic spine, in Brain (PMID 34562559)
- [Methamphetamine results in decreased dendritic spine development] which results in decreased dendritic spine, in Brain, Pyramidal Cells (PMID 34562559)
- SNCA protein affects the reaction [[Methamphetamine affects dendritic spine maintenance] which results in decreased dendritic spine], in Mossy Fibers, Hippocampal (PMID 38311184)
- SNCA protein affects the reaction [Methamphetamine results in decreased dendritic spine], in Brain (PMID 34562559)
- SNCA protein affects the reaction [[Methamphetamine results in decreased dendritic spine development] which results in decreased dendritic spine], in Brain, Pyramidal Cells (PMID 34562559)
- TFEB protein inhibits the reaction [[Methamphetamine results in decreased dendritic spine development] which results in decreased dendritic spine], in Brain, Pyramidal Cells (PMID 34562559)
- Methamphetamine results in decreased dendritic spine development, in Brain, Pyramidal Cells (PMID 34562559)
- Methamphetamine affects dendritic spine maintenance, in Mossy Fibers, Hippocampal (PMID 38311184)
- 6-formyl-5-isopropyl-3-hydroxymethyl-7-methyl-1H-indene inhibits the reaction [[Methamphetamine results in increased detection of oxidative stress] which results in decreased abundance of Glutathione], in Retina, Photoreceptor Cells, Cell Line, Tumor (PMID 31928234)
- 6-formyl-5-isopropyl-3-hydroxymethyl-7-methyl-1H-indene inhibits the reaction [[Methamphetamine results in increased detection of oxidative stress] which results in increased abundance of Malondialdehyde], in Retina, Photoreceptor Cells, Cell Line, Tumor (PMID 31928234)
- 6-formyl-5-isopropyl-3-hydroxymethyl-7-methyl-1H-indene inhibits the reaction [[Methamphetamine results in increased detection of oxidative stress] which results in increased abundance of Reactive Oxygen Species], in Retina, Photoreceptor Cells, Cell Line, Tumor (PMID 31928234)
- Methamphetamine results in increased detection of oxidative stress, in Kidney (PMID 37567421)
- Methamphetamine results in increased detection of oxidative stress, in Retina, Photoreceptor Cells, Cell Line, Tumor (PMID 31928234)
- [Methamphetamine results in increased detection of oxidative stress] which results in decreased abundance of Glutathione, in Retina, Photoreceptor Cells, Cell Line, Tumor (PMID 31928234)
- [Methamphetamine results in increased detection of oxidative stress] which results in increased abundance of Malondialdehyde, in Kidney (PMID 37567421)
- [Methamphetamine results in increased detection of oxidative stress] which results in increased abundance of Malondialdehyde, in Retina, Photoreceptor Cells, Cell Line, Tumor (PMID 31928234)
- [Methamphetamine results in increased detection of oxidative stress] which results in increased abundance of Reactive Oxygen Species, in Retina, Photoreceptor Cells, Cell Line, Tumor (PMID 31928234)
- NFE2L2 protein affects the reaction [[Methamphetamine results in increased detection of oxidative stress] which results in increased abundance of Malondialdehyde], in Kidney (PMID 37567421)
- sulforaphane inhibits the reaction [[Methamphetamine results in increased detection of oxidative stress] which results in increased abundance of Malondialdehyde], in Kidney (PMID 37567421)
- 6-formyl-5-isopropyl-3-hydroxymethyl-7-methyl-1H-indene inhibits the reaction [Methamphetamine results in increased DNA catabolic process, endonucleolytic], in Retina, Photoreceptor Cells, Cell Line, Tumor (PMID 31928234)
- Methamphetamine results in increased DNA catabolic process, endonucleolytic, in Retina, Photoreceptor Cells, Cell Line, Tumor (PMID 31928234)
- Methamphetamine results in decreased dopamine biosynthetic process, in Corpus Striatum (PMID 28919515)
- TAAR1 protein affects the reaction [Methamphetamine results in decreased dopamine biosynthetic process], in Corpus Striatum (PMID 28919515)
- 3-((3,5-bis(trifluoromethyl)phenyl)methyloxy)-2-phenylpiperidine inhibits the reaction [norbinaltorphimine inhibits the reaction [ginsenoside Re inhibits the reaction [PDYN gene mutant form promotes the reaction [Methamphetamine results in increased dopamine metabolic process]]]], in Corpus Striatum (PMID 29467000)
- 3-((3,5-bis(trifluoromethyl)phenyl)methyloxy)-2-phenylpiperidine inhibits the reaction [norbinaltorphimine inhibits the reaction [ginsenoside Re inhibits the reaction [PDYN gene mutant form promotes the reaction [[Methamphetamine results in increased dopamine metabolic process] which results in decreased abundance of Dopamine]]]], in Corpus Striatum (PMID 29467000)
- 3-((3,5-bis(trifluoromethyl)phenyl)methyloxy)-2-phenylpiperidine inhibits the reaction [norbinaltorphimine inhibits the reaction [ginsenoside Re inhibits the reaction [PDYN gene mutant form promotes the reaction [[Methamphetamine results in increased dopamine metabolic process] which results in increased abundance of Dopamine metabolite]]]], in Corpus Striatum (PMID 29467000)
- 3-((3,5-bis(trifluoromethyl)phenyl)methyloxy)-2-phenylpiperidine inhibits the reaction [PDYN gene mutant form promotes the reaction [Methamphetamine results in increased dopamine metabolic process]], in Corpus Striatum (PMID 29467000)
- 3-((3,5-bis(trifluoromethyl)phenyl)methyloxy)-2-phenylpiperidine inhibits the reaction [PDYN gene mutant form promotes the reaction [[Methamphetamine results in increased dopamine metabolic process] which results in decreased abundance of Dopamine]], in Corpus Striatum (PMID 29467000)
- 3-((3,5-bis(trifluoromethyl)phenyl)methyloxy)-2-phenylpiperidine inhibits the reaction [PDYN gene mutant form promotes the reaction [[Methamphetamine results in increased dopamine metabolic process] which results in increased abundance of Dopamine metabolite]], in Corpus Striatum (PMID 29467000)
- ginsenoside Re inhibits the reaction [Methamphetamine results in increased dopamine metabolic process], in Corpus Striatum (PMID 29467000)
- ginsenoside Re inhibits the reaction [[Methamphetamine results in increased dopamine metabolic process] which results in decreased abundance of Dopamine], in Corpus Striatum (PMID 29467000)
- ginsenoside Re inhibits the reaction [[Methamphetamine results in increased dopamine metabolic process] which results in increased abundance of Dopamine metabolite], in Corpus Striatum (PMID 29467000)
- ginsenoside Re inhibits the reaction [PDYN gene mutant form promotes the reaction [Methamphetamine results in increased dopamine metabolic process]], in Corpus Striatum (PMID 29467000)
- ginsenoside Re inhibits the reaction [PDYN gene mutant form promotes the reaction [[Methamphetamine results in increased dopamine metabolic process] which results in decreased abundance of Dopamine]], in Corpus Striatum (PMID 29467000)
- ginsenoside Re inhibits the reaction [PDYN gene mutant form promotes the reaction [[Methamphetamine results in increased dopamine metabolic process] which results in increased abundance of Dopamine metabolite]], in Corpus Striatum (PMID 29467000)
- GPX1 protein affects the reaction [[Methamphetamine affects dopamine metabolic process] which results in decreased abundance of Dopamine], in Corpus Striatum (PMID 34082047)
- Methamphetamine affects dopamine metabolic process, in Corpus Striatum (PMID 31422080, 34082047)
- [Methamphetamine affects dopamine metabolic process] which results in decreased abundance of Dopamine, in Corpus Striatum (PMID 31422080, 34082047)
- Methamphetamine results in decreased dopamine metabolic process, in Corpus Striatum (PMID 28919515)
- Methamphetamine results in increased dopamine metabolic process, in Corpus Striatum (PMID 29467000)
